GCSH (glycine cleavage system protein H (aminomethyl carrier))
Signalling relations curated in SPIKE. Organism: Homo sapiens.

- Upstream: MYC activates (+) GCSH by transcription regulation. MYC putative target genes [Zeller 2006, PMID 17093053]
- Interacts with: NMI (IP) [PMID 16189514]; ING5 (IP) [PMID 16169070]; ZBTB16 (IP) [PMID 16169070]